Basic depiction of the classical view of the PI3K signaling network (black arrows) as well as the novel signaling pathway revealed in the study by Tan et al
New Connections Between Old Pathways: PDK1 Signaling Promotes Cellular Transformation through PLK1-Dependent MYC Stabilization. John T. Cunningham, et al. Cancer Discov. ;3(10):10.1158/2159-8290.CD-13-0581. PMC3857155, F1

A basic depiction of the classical view of the PI3K signaling network (black arrows) as well as the novel signaling pathway revealed in the study by Tan et al. () (green arrows). Tumors with hyperactive PDK1 signaling, in addition to signaling through the classical downstream effector AKT, induce a novel signaling pathway through phosphorylation of PLK1. Phosphorylation and activation of PLK1 results in phosphorylation of Serine 62 of MYC, leading to stabilization of MYC protein which promotes cellular transformation, in part through transcriptional upregulation of a cancer stem cell-like gene signature. As reported by Tan and colleagues (), therapeutic targeting of this novel signaling pathway with inhibitors of PDK1 (BX795 or BX912) or PLK1 (BI2536 or GW843682X) promotes programmed cell death of cancer cells that rely on MYC hyperactivation.

Text mining of the figure suggests these Homo sapiens genes: PDK1, PTEN, MTOR, PLK1, MYC
